MIR2115 (Homo sapiens): relations recorded in Comparative Toxicogenomics Database

MIR2115 is affected by sodium arsenite [PMID 28972549].